Caption: Biosynthetic pathway of lignans. NGT (pinoresinol glucosyltransferase), PSS (piperitol/sesamin synthase), PLR (pinoresinol/lariciresinol reductase), LGT (lariciresinol glycosyltransferase), SGT (secoisolariciresinol glycosyltransferase), SID (matairesinol O-methyltransferase), MMT (matairesinol O-methyltransferase), Glc (Glucoside).
Paper: Naturally Lignan-Rich Foods: A Dietary Tool for Health Promotion?. Carmen Rodríguez-García, et al. Molecules. 2019 Mar;24(5):917. PMC6429205, Figure 2
Pathway figure: Biosynthetic pathway of lignans
